Pathway: L-arginine degradation via ADI pathway
Organism: Streptococcus pneumoniae (strain ATCC 700669 / Spain 23F-1)

Class: Amino-acid degradation

Sub-pathway: carbamoyl phosphate from L-arginine
Step 1 of 2: Arginine deiminase, gene arcA (SPN23F21800), UniProt B8ZPY7, EC 3.5.3.6
  L-arginine + H2O = L-citrulline + NH4(+) [RHEA:19597]
  Location: Cytoplasm
  Evidence for the pathway: by sequence model
Step 2 of 2: Ornithine carbamoyltransferase, gene arcB (SPN23F21810), UniProt B8ZPY8, EC 2.1.3.3
  carbamoyl phosphate + L-ornithine = L-citrulline + phosphate + H(+) [RHEA:19513]
  Location: Cytoplasm
  Evidence for the pathway: by sequence model
